Organism: Homo sapiens

Regulation collected from pathway and interaction resources:
Binding partners, no direction known: LCE1D [HuRI, IntAct; PMID 32296183]

Intercellular roles and location: intracellular

Target: KRTAP9-3
Identifier: Q9BYQ3
Protein name: Keratin-associated protein 9-3